Butyrates
Mus musculus, Comparative Toxicogenomics Database, MeSH D002087

Butyrates results in increased expression of mRNA:
- Acadvl, Acsl1, Cpt1a, Fabp1, Hmgcs2 (PMID 22338096)
- Bcl2a1a, Birc2, Sod2 (PMID 16256798)
- Adrb1, Adrb2 (PMID 8120022)
- Cyp1a2 (PMID 15252868)

Butyrates results in increased expression of protein:
- Adrb1, Adrb2 (PMID 8120022)
- Fgf21, Polr2a (PMID 22338096)

Butyrates results in decreased expression of protein:
- Adrb3 (PMID 8120022)
- Hdac3 (PMID 22338096)

Butyrates results in increased activity of protein:
- Nfkb1, Rela (PMID 16256798)

Butyrates results in decreased expression of mRNA:
- Adrb3 (PMID 8120022)

Butyrates results in increased secretion of protein:
- Gcg (PMID 23341498)

Interactions in context:
- Butyrates promotes the reaction [Bezafibrate results in increased expression of ACADVL mRNA] (PMID 22338096)
- Butyrates promotes the reaction [Bezafibrate results in increased expression of ACSL1 mRNA] (PMID 22338096)
- [Azacitidine co-treated with Butyrates] inhibits the reaction [Chromium inhibits the reaction [Benzo(a)pyrene promotes the reaction [AHR protein binds to CYP1A1 promoter]]] (PMID 17682057)
- Butyrates inhibits the reaction [Chromium inhibits the reaction [Benzo(a)pyrene promotes the reaction [AHR protein binds to CYP1A1 promoter]]] (PMID 17682057)
- [Butyrates co-treated with 2-(4-morpholinyl)-8-phenyl-4H-1-benzopyran-4-one] results in decreased phosphorylation of AKT1 protein (PMID 16256798)
- [Azacitidine co-treated with Butyrates] inhibits the reaction [Chromium inhibits the reaction [Benzo(a)pyrene results in increased expression of ALDH3A1 mRNA]] (PMID 17682057)
- Butyrates inhibits the reaction [Chromium inhibits the reaction [Benzo(a)pyrene results in increased expression of ALDH3A1 mRNA]] (PMID 17682057)
- 2-(4-morpholinyl)-8-phenyl-4H-1-benzopyran-4-one inhibits the reaction [Butyrates results in increased expression of BCL2A1 mRNA] (PMID 16256798)
- 2-(4-morpholinyl)-8-phenyl-4H-1-benzopyran-4-one inhibits the reaction [Butyrates results in increased expression of BIRC2 mRNA] (PMID 16256798)
- [Butyrates co-treated with 2-(4-morpholinyl)-8-phenyl-4H-1-benzopyran-4-one] results in increased activity of CASP3 protein (PMID 16256798)
- [Butyrates co-treated with Bezafibrate] results in increased expression of CPT1A mRNA (PMID 22338096)
- FGF21 protein affects the reaction [Butyrates results in increased expression of CPT1A mRNA] (PMID 22338096)
- [estradiol dipropionate co-treated with Butyrates] results in decreased expression of CTNNB1 protein (PMID 15930180)
- [Azacitidine co-treated with Butyrates] inhibits the reaction [Chromium inhibits the reaction [Benzo(a)pyrene results in increased expression of CYP1A1 mRNA]] (PMID 17682057)
- Butyrates inhibits the reaction [Chromium inhibits the reaction [Benzo(a)pyrene results in increased expression of CYP1A1 mRNA]] (PMID 17682057)
- Tetrachlorodibenzodioxin inhibits the reaction [Butyrates results in increased expression of CYP1A2 mRNA] (PMID 15252868)
- [estradiol dipropionate co-treated with Butyrates] results in decreased expression of ESR1 protein (PMID 15930180)
- Butyrates promotes the reaction [Bezafibrate results in increased expression of FABP1 mRNA] (PMID 22338096)
- Butyrates promotes the reaction [Bezafibrate results in increased expression of FGF21 mRNA] (PMID 22338096)
- Butyrates promotes the reaction [Bezafibrate results in increased expression of FGF21 protein] (PMID 22338096)
- FGF21 protein affects the reaction [Butyrates results in increased abundance of Ketone Bodies] (PMID 22338096)
- FGF21 protein affects the reaction [Butyrates results in increased expression of HMGCS2 mRNA] (PMID 22338096)
- FGF21 protein affects the reaction [Butyrates results in increased oxidation of Fatty Acids] (PMID 22338096)
- FGF21 protein affects the susceptibility to Butyrates (PMID 22338096)
- GNAT3 protein promotes the reaction [Butyrates results in increased secretion of GCG protein] (PMID 23341498)
- [Butyrates co-treated with 2-(4-morpholinyl)-8-phenyl-4H-1-benzopyran-4-one] results in increased acetylation of H3F4 protein (PMID 16256798)
- Butyrates promotes the reaction [Bezafibrate results in increased expression of HMGCS2 mRNA] (PMID 22338096)
- Butyrates inhibits the reaction [Arsenic Trioxide results in increased expression of MIR122 mRNA] (PMID 36473683)
- MIR122 mRNA affects the reaction [Butyrates inhibits the reaction [Arsenic Trioxide results in decreased expression of OCLN protein]] (PMID 36473683)
- 2-(4-morpholinyl)-8-phenyl-4H-1-benzopyran-4-one inhibits the reaction [Butyrates results in increased activity of NFKB1 protein] (PMID 16256798)
- [Azacitidine co-treated with Butyrates] inhibits the reaction [Chromium inhibits the reaction [Benzo(a)pyrene results in increased expression of NQO1 mRNA]] (PMID 17682057)
- Butyrates inhibits the reaction [Chromium inhibits the reaction [Benzo(a)pyrene results in increased expression of NQO1 mRNA]] (PMID 17682057)
- Butyrates inhibits the reaction [Arsenic Trioxide results in decreased expression of OCLN protein] (PMID 36473683)
- [estradiol dipropionate co-treated with Butyrates] results in decreased expression of PGR protein (PMID 15930180)
- 2-(4-morpholinyl)-8-phenyl-4H-1-benzopyran-4-one inhibits the reaction [Butyrates results in increased activity of RELA protein] (PMID 16256798)
- 2-(4-morpholinyl)-8-phenyl-4H-1-benzopyran-4-one inhibits the reaction [Butyrates results in increased expression of SOD2 mRNA] (PMID 16256798)

Effects on cell and tissue processes:
- Butyrates results in increased cell differentiation, in Embryonic Structures, Cell Line, Tumor (PMID 9202179)
- Butyrates inhibits the reaction [Arsenic Trioxide results in increased cell population proliferation], in Intestines, Goblet Cells (PMID 36473683)
- [Novobiocin co-treated with Butyrates] results in decreased cell population proliferation, in Cell Line, Tumor (PMID 1739614)
- Butyrates inhibits the reaction [Arsenic Trioxide results in increased leukocyte migration involved in inflammatory response], in Intestines (PMID 36473683)
- Butyrates results in increased negative regulation of NLRP3 inflammasome complex assembly, in Carotid Arteries (PMID 29475132)
- Butyrates inhibits the reaction [7-ketocholesterol results in increased positive regulation of NLRP3 inflammasome complex assembly], in Endothelial Cells, Cell Line, Tumor (PMID 29475132)
- Butyrates inhibits the reaction [Cholesterol results in increased positive regulation of NLRP3 inflammasome complex assembly], in Endothelial Cells, Cell Line, Tumor (PMID 29475132)
- [Arsenic Trioxide affects short-chain fatty acid biosynthetic process] which results in decreased abundance of Butyrates, in Feces (PMID 36473683)
- [2,3,7,8-tetrachlorodibenzofuran affects short-chain fatty acid metabolic process] which results in decreased abundance of Butyrates, in Cecum (PMID 39140734)
- Butyrates inhibits the reaction [[Arsenic Trioxide affects transport] which results in increased transport of fluorescein isothiocyanate dextran], in Intestines (PMID 36473683)
